Pathway figure: Microarray analysis reveals alterations in the expression of major pathways of cellular metabolism in response to changes in collagen extracellular matrix density.A
Paper: Collagen Matrix Density Drives the Metabolic Shift in Breast Cancer Cells. Brett A. Morris, et al. EBioMedicine. 2016 Nov;13:146-156. PMC5264313, F4
Text mining of the figure suggests these Homo sapiens genes: SHMT1, SHMT2, PSPH, PHGDH, MDH1, PDK1, HIF1A

Caption: Microarray analysis reveals alterations in the expression of major pathways of cellular metabolism in response to changes in collagen extracellular matrix density.A. Diagram of different enzymes in glycolysis, tricarboxylic acid cycle, electron transport chain and serine synthesis pathway regulated by changes in extracellular collagen matrix density in 4T1 cells. Green indicates downregulation in 4T1 cells in a HD collagen matrix while red indicates upregulation of gene in a HD collagen matrix. (N = 5, Fold change >± 1.2, and filtered for significance p < 0.01). For Complex I to IV, the number of genes altered in the complex is expressed as a fraction of the total number of genes that contribute to that complex. B. Representative images for protein immunoblotting for some enzymes in each metabolic pathway. C. Densitometry changes for these immunoblots in 4T1 and 4T07 cells. (HD/LD mean fold change ± 95% confidence interval) (4T1 HD/LD confidence interval for PDK1 = 0.130–0.697, pPDH = 0.241–0.752, Hexokinase II = 0.539–0.809. p < 0/05 by one-sample t-test.).(PFK1 – Phosphofructokinase 1, PHGDH – 3-Phosphoglycerate dehydrogenase, PSAT – Phosphoserine aminotransferase, PSPH – Phosphoserine phosphatase, SHMT – Serine hydroxymethyl transferase, PDK – Pyruvate dehydrogenase kinase, IDH – Isocitrate dehydrogenase, α-KGDH – α-ketoglutarate dehydrogenase, SCS – Succinyl coA synthetase, SDH – Succinate dehydrogenase, MDH – Malate dehydrogenase, GOT – Glutamate oxaloacetate transaminase, PDH – Pyruvate dehydrogenase, HIF – Hypoxia inducible factor).
